Kinetic measurements of one enzymatic reaction
Escherichia coli: aminobutyraldehyde dehydrogenase (EC 1.2.1.19), patD (P77674). Source: Crystal structure and kinetics identify Escherichia coli YdcW gene product as a medium-chain aldehyde dehydrogenase (PMID 15381418).
  forward direction; recombinant; pH 7.7, 22 °C; Vmax/Km(Betaine aldehyde) 46.67 M^-1 s^-1, concentration(unknown compound) 5e-07 to 1e-06 M, Vmax 0.3 ± 0.015 s^-1, Km(Betaine aldehyde) 0.0065 ± 0.0005 M, concentration(NAD+) 0.0005 M, concentration(Betaine aldehyde) 0 to 0.1 M
  forward direction; recombinant; pH 7.7, 22 °C; Km(Betaine aldehyde) 0.015 ± 0.008 M, Vmax 0.04 ± 0.01333 s^-1, concentration(NAD+) 0.0005 M, concentration(Betaine aldehyde) 0 to 0.1 M, concentration(unknown compound) 5e-07 to 1e-06 M
  forward direction; recombinant; pH 7.7, 22 °C; Km(Betaine aldehyde) 0.0051 ± 0.0008 M, Vmax 0.01 ± 0.0006667 s^-1, concentration(unknown compound) 5e-07 to 1e-06 M, concentration(NAD+) 0.0005 M, concentration(Betaine aldehyde) 0 to 0.1 M
Escherichia coli: betaine-aldehyde dehydrogenase (EC 1.2.1.8).
  forward direction; rate law Michaelis-Menten; pH 7.5, 37 °C; concentration(NAD+) 0.005 M, Km(Betaine aldehyde) 0.00013 M, concentration(Betaine aldehyde) 0 to 0.005 M
  forward direction; rate law Michaelis-Menten; pH 7.5, 37 °C; concentration(NAD+) 0 to 0.005 M, concentration(Betaine aldehyde) 0.005 M, Km(NAD+) 6e-05 M
Homo sapiens: aldehyde dehydrogenase (NAD+) (EC 1.2.1.3), ALDH9A1 (P49189). Source: Molecular and biochemical characterization of rat gamma-trimethylaminobutyraldehyde dehydrogenase and evidence for the involvement of human aldehyde dehydrogenase 9 in carnitine biosynthesis (PMID 10702312).
  forward direction; tissue liver; rate law Michaelis-Menten; recombinant; pH 9, 37 °C; concentration(NAD+) 0.0005 M, Km(Betaine aldehyde) 0.000182 M
Homo sapiens: aldehyde dehydrogenase (NAD+) (EC 1.2.1.3), ALDH9A1 (P49189). Source: Kinetic and structural analysis of human ALDH9A1 (PMID 30914451).
  forward direction; rate law Michaelis-Menten; recombinant; 30 °C; Km(Betaine aldehyde) 0.000216 ± 1.6e-05 M, Vmax 6.3e-06 ± 2e-07 mol s^-1 g^-1, concentration(Betaine aldehyde) 0 to 0.001 M, concentration(NAD+) 0.001 M
Homo sapiens: aldehyde dehydrogenase (NAD+) (EC 1.2.1.3), ALDH9A1 (P49189). Source: Aldehyde dehydrogenase from adult human brain that dehydrogenates gamma-aminobutyraldehyde: purification, characterization, cloning and distribution (PMID 8645224).
  forward direction; tissue brain; rate law Michaelis-Menten; pH 7.4, 25 °C; concentration(NAD+) 0.0005 M, Km(Betaine aldehyde) 0.00014 M
Homo sapiens: betaine-aldehyde dehydrogenase (EC 1.2.1.8).
  forward direction; rate law Michaelis-Menten; pH 7.4, 25 °C; Vmax 0.0001 to 0.0001167 mol s^-1 g^-1, concentration(NAD+) 0.0005 M, Km(Betaine aldehyde) 0.00026 M
Homo sapiens: betaine-aldehyde dehydrogenase (EC 1.2.1.8), ALDH7A1 (P49419). Source: Aldehyde dehydrogenase 7A1 (ALDH7A1) is a novel enzyme involved in cellular defense against hyperosmotic stress (PMID 20207735).
  forward direction; rate law Michaelis-Menten; recombinant; pH 8, 25 °C; Vmax/Km(Betaine aldehyde) 0.04117 l g^-1 s^-1, concentration(NAD+) 0.001 M, Vmax 1.69e-06 ± 3.433e-07 mol s^-1 g^-1, Km(Betaine aldehyde) 4.11e-05 ± 9.3e-06 M
Rattus norvegicus: aldehyde dehydrogenase (NAD+) (EC 1.2.1.3).
  forward direction; rate law Michaelis-Menten; recombinant; pH 9, 37 °C; Km(Betaine aldehyde) 0.000118 M, concentration(NAD+) 0.0005 M
Rattus norvegicus: aldehyde dehydrogenase (NAD+) (EC 1.2.1.3), Aldh9a1 (Q9JLJ3). Source: Molecular and biochemical characterization of rat gamma-trimethylaminobutyraldehyde dehydrogenase and evidence for the involvement of human aldehyde dehydrogenase 9 in carnitine biosynthesis (PMID 10702312).
  forward direction; tissue liver; rate law Michaelis-Menten; pH 9, 37 °C; Km(Betaine aldehyde) 0.000123 M, concentration(NAD+) 0.0005 M
Rattus norvegicus: betaine-aldehyde dehydrogenase (EC 1.2.1.8). Source: Aldehyde dehydrogenase from rat intestinal mucosa: purification and characterization of an isozyme with high affinity for gamma-aminobutyraldehyde (PMID 10467734).
  forward direction; tissue intestinal mucosa; pH 7.4, 37 °C; Vmax/Km(Betaine aldehyde) 19.77 s^-1 g^-1, Km(Betaine aldehyde) 0.000285 ± 4e-05 M, Vmax 0.005633 ± 0.0005833 M s^-1 g^-1, concentration(Betaine aldehyde) 0.001 M, concentration(NAD+) 0.001 M

Reaction: NAD+ + H2O + Betaine aldehyde <-> NADH + H+ + Betaine (SABIO-RK)